iECB_1328: Transport
Organism: Escherichia coli B str. REL606
15 reactions and 14 genes.

- L-Leucine [periplasm] + Sodium [periplasm] <-> L-Leucine [cytosol] + Sodium [cytosol]. L-leucine transport in via sodium symport, encoded by brnQ [ECB_00349].
- H+ [periplasm] + Octadecenoate (n-C18:1) [periplasm] -> H+ [cytosol] + Octadecenoate (n-C18:1) [cytosol]. Octadecenoate transport via proton symport, encoded by vacJ [ECB_02272].
- Glycine betaine [periplasm] + H+ [periplasm] <-> Glycine betaine [cytosol] + H+ [cytosol]. Glycine betaine transport via proton symport (periplasm), encoded by proP [ECB_03982].
- H+ [periplasm] + Hexadecanoate (n-C16:0) [periplasm] -> H+ [cytosol] + Hexadecanoate (n-C16:0) [cytosol]. Hexadecanoate transport via proton symport, encoded by fadL [ECB_02268].
- 1-deoxy-D-xylulose [extracellular space] <-> 1-deoxy-D-xylulose [periplasm]. 1-deoxy-d-xyluose transport, encoded by phoE [ECB_00238] or ompN [ECB_01348] or ompC [ECB_02142].
- Chitobiose [periplasm] + Phosphoenolpyruvate [cytosol] -> Chitobiose-6-phosphate [cytosol] + Pyruvate [cytosol]. Chitobiose transport via PTS, encoded by celC [ECB_01705] and celA [ECB_01707] and celB [ECB_01706] and ptsH [ECB_02315] and ptsI [ECB_02316]. Closed in the default model.
- N Ribosylnicotinamide [periplasm] -> N Ribosylnicotinamide [cytosol]. Nicotinamide riboside transport, encoded by pnuC [ECB_00704].
- H+ [periplasm] + Octadecanoate (n-C18:0) [periplasm] -> H+ [cytosol] + Octadecanoate (n-C18:0) [cytosol]. Octadecanoate transport via proton symport, encoded by vacJ [ECB_02272].
- L-gulonate [extracellular space] <-> L-gulonate [periplasm]. L-gulonate transport, encoded by phoE [ECB_00238] or ompN [ECB_01348] or ompC [ECB_02142].
- H+ [periplasm] + Tetradecanoate (n-C14:0) [periplasm] -> H+ [cytosol] + Tetradecanoate (n-C14:0) [cytosol]. Tetradecanoate transport via proton symport, encoded by yfdC [ECB_02273].
- Dodecanoate (n-C12:0) [periplasm] + H+ [periplasm] -> Dodecanoate (n-C12:0) [cytosol] + H+ [cytosol]. Dodecanoate transport via proton symport, encoded by yfdC [ECB_02273].
- H+ [periplasm] + Myo-Inositol [periplasm] -> H+ [cytosol] + Myo-Inositol [cytosol]. Myo-inositol transport, no gene assigned.
- H+ [extracellular space] + Myo-Inositol [extracellular space] <-> H+ [cytosol] + Myo-Inositol [cytosol]. Inositol transport in via proton symport, no gene assigned.
- 4-Hydroxy-L-threonine [extracellular space] <-> 4-Hydroxy-L-threonine [periplasm]. 4-hydroxy-L-threonine transport, encoded by phoE [ECB_00238] or ompN [ECB_01348] or ompC [ECB_02142].
- Tricarballylate [extracellular space] -> Tricarballylate [periplasm]. Tricarballylate transport into periplasm, no gene assigned.